C-terminal processing peptidase
EC 3.4.21.102
Class: Hydrolases > Acting on peptide bonds (peptidases) > Serine endopeptidases
Also called: CtpA gene product (Synechocystis sp.); photosystem II D1 protein processing peptidase; protease Re; tail-specific protease; Tsp protease

[Reaction]
The enzyme shows specific recognition of a C-terminal tripeptide, Xaa-Yaa-Zaa, in which Xaa is preferably Ala or Leu, Yaa is preferably Ala or Tyr, and Zaa is preferably Ala, but then cleaves at a variable distance from the C-terminus. A typical cleavage is -Ala-Ala!Arg-Ala-Ala-Lys-Glu-Asn-Tyr-Ala-Leu-Ala-Ala. In the plant chloroplast, the enzyme removes the C-terminal extension of the D1 polypeptide of photosystem II

[Comment]
Proteolytic processing of the D1 protein of photosystem II is necessary to allow the light-driven assembly of the tetranuclear manganese cluster, which is responsible for photosynthetic water oxidation. The recognition of the substrate is mediated by a PDZ domain, a small protein module that promotes protein-protein interactions by binding to internal or C-terminal sequences of their partner proteins. Type example of peptidase family S41.

[Orthologs]
carboxyl-terminal processing protease (prc, ctpA, K03797): Arabidopsis AT3G57680, AT4G17740, AT5G46390; E. coli prc

[History]
EC 3.4.21.102 created 2001

[References]
Keiler KC and Sauer RT. Tsp protease. In: Barrett AJ, Rawlings ND, Woessner JF (eds). Handbook of Proteolytic Enzymes. London: Handbook of Proteolytic Enzymes; 1998. p. 460-461.
Beebe KD et al. Substrate recognition through a PDZ domain in tail-specific protease. Biochemistry 39:3149-55 (2000) PMID:10715137
Liao DI et al. Crystal structures of the photosystem II D1 C-terminal processing protease. Nat Struct Biol 7:749-53 (2000) PMID:10966643
